Dimethylallyl diphosphate biosynthesis in Sulfurimonas denitrificans (strain ATCC 33889 / DSM 1251) (Thiomicrospira denitrificans (strain ATCC 33889 / DSM 1251))

Class: Isoprenoid biosynthesis

Sub-pathway: dimethylallyl diphosphate from (2E)-4-hydroxy-3-methylbutenyl diphosphate
Step 1 of 1: 4-hydroxy-3-methylbut-2-enyl diphosphate reductase, gene ispH (Suden_0872), UniProt Q30S81, EC 1.17.7.4
  isopentenyl diphosphate + 2 oxidized [2Fe-2S]-[ferredoxin] + H2O = (2E)-4-hydroxy-3-methylbut-2-enyl diphosphate + 2 reduced [2Fe-2S]-[ferredoxin] + 2 H(+) [RHEA:24488]
  dimethylallyl diphosphate + 2 oxidized [2Fe-2S]-[ferredoxin] + H2O = (2E)-4-hydroxy-3-methylbut-2-enyl diphosphate + 2 reduced [2Fe-2S]-[ferredoxin] + 2 H(+) [RHEA:24825]
  Cofactors: [4Fe-4S] cluster
  Function: Catalyzes the conversion of 1-hydroxy-2-methyl-2-(E)-butenyl 4-diphosphate (HMBPP) into a mixture of isopentenyl diphosphate (IPP) and dimethylallyl diphosphate (DMAPP). Acts in the terminal step of the DOXP/MEP pathway for isoprenoid precursor biosynthesis.
  Evidence for the pathway: by sequence model
